Target: RUFY4
Organism: Homo sapiens
Identifier: Q6ZNE9
Protein name: RUN and FYVE domain-containing protein 4

Regulation collected from pathway and interaction resources:
- Binding partners, no direction known: LNX1 [HuRI, IntAct; PMID 25416956, 32296183]; NDC80 [HINT, HuRI, IntAct; PMID 33961781, 25416956, 29892012, 32296183]

Intercellular roles and location: intracellular